2-Aminobenzenesulfonate: biotransformation pathway (enviPath, EAWAG-BBD)

Many aromatic sulfonates are produced on a multi-ton scale and can be detected in the environment. Hundreds of thousands of kilograms of 2-aminobenzenesulfonic acid are produced for use in the U.S. annually. It is used in organic synthesis and in the manufacture of various dyes and medicines. The initial step in the degradation of 2-aminobenzenesulfonate involves the transport of the compound across the outer membrane of the cell. Alcaligenes sp. O-1 has a selective permeability barrier, allowing three aromatic sulfonates (benzene sulfonate, toluene-4-sulfonate, and 2-aminobenzenesulfonate) to pass through, as described by [http://www.ncbi.nlm.nih.gov/pubmed/8075807|Junker et al. (1994)]. Cell extracts of this species were shown to be capable of degrading at least seven substrates. Deamination of the aromatic ring in strain O-1 has been shown by [http://www.ncbi.nlm.nih.gov/pubmed/8002948|Junker et al. (1994)] to precede desulfurization. Desulfurization of the compound has been shown to precede deamination when degraded by other organisms.